Regulon: PhoP regulon
Species: Yersinia pestis CO92
Database: CollecTF
Regulator gene: A0A0B6P4W3

Activated targets (15):
- katA (YPO1207), catalase KatA: site TGTTTAATTAGTTTATCC at NC_003143.1:1360868-1360885, DNA-array expression analysis, DNAse footprinting, EMSA, PMID 18366809
- sodC (YPO3375), superoxide dismutase family protein: site TGTTGAATTTGTGTTTCA at NC_003143.1:3764192-3764209, DNA-array expression analysis, DNAse footprinting, EMSA, PMID 18366809
- uspB (YPO3969), universal stress protein UspB: site TGTTCAATACCGATTAAT at NC_003143.1:4469700-4469717, DNA-array expression analysis, DNAse footprinting, EMSA, PMID 18366809
- pagP (YPO1744), lipid IV(A) palmitoyltransferase PagP: site CGTTATAGAACTGTTTAA at NC_003143.1:1988454-1988471, DNA-array expression analysis, DNAse footprinting, EMSA, PMID 18366809
Operon YPO2422 to YPO2416
  - arnB (YPO2422), UDP-4-amino-4-deoxy-L-arabinose aminotransferase: site CGTTTAGTTTTCGTTAAC at NC_003143.1:2724046-2724063, DNA-array expression analysis, DNAse footprinting, EMSA, PMID 18366809
  - arnC (YPO2421), undecaprenyl-phosphate 4-deoxy-4-formamido-L-arabinose transferase
  - arnA (YPO2420), bifunctional UDP-4-amino-4-deoxy-L-arabinose formyltransferase/UDP-glucuronic acid oxidase ArnA
  - arnD (YPO2419), 4-deoxy-4-formamido-L-arabinose-phosphoundecaprenol deformylase
  - arnT (YPO2418), lipid IV(A) 4-amino-4-deoxy-L-arabinosyltransferase
  - arnE (YPO2417), 4-amino-4-deoxy-L-arabinose-phosphoundecaprenol flippase subunit ArnE
  - arnF (YPO2416), 4-amino-4-deoxy-L-arabinose-phosphoundecaprenol flippase subunit ArnF
- YPO_RS01060 (YPO0010), FadR/GntR family transcriptional regulator: site AGCTTAATAATTGTTTAA at NC_003143.1:11776-11793, DNA-array expression analysis, DNAse footprinting, EMSA, PMID 18366809
- metJ (YPO0114), met regulon transcriptional regulator MetJ: site TATTTAAAGTAGGTTTTT at NC_003143.1:122085-122102, DNA-array expression analysis, DNAse footprinting, EMSA, PMID 18366809
- phoP (YPO1634), two-component system response regulator PhoP: site CATGAAATGCGCGTTTAT at NC_003143.1:1860921-1860938, DNA-array expression analysis, DNAse footprinting, EMSA, PMID 18366809
- rovA (YPO2374), virulence master transcriptional regulator RovA: site TGTGTTTTTAATGTTAAT at NC_003143.1:2667166-2667183, DNA-array expression analysis, DNAse footprinting, EMSA, PMID 18366809

Repressed targets (5):
- sodA (YPO4061), superoxide dismutase: site TAATTAAATGATATTGAA at NC_003143.1:4580079-4580096, DNA-array expression analysis, DNAse footprinting, EMSA, PMID 18366809
- sodB (YPO2386), superoxide dismutase: site TGTTCAATAACACATCAA at NC_003143.1:2679700-2679717, DNA-array expression analysis, DNAse footprinting, EMSA, PMID 18366809; site ATTTAACTGTATGGTTAT at NC_003143.1:2679760-2679777, DNA-array expression analysis, DNAse footprinting, EMSA, PMID 18366809; site TTTTTATATTTTTGTTGT at NC_003143.1:2679817-2679834, DNA-array expression analysis, DNAse footprinting, EMSA, PMID 18366809
- YPO_RS16905 (YPO3194), peroxiredoxin C: site CGTTTAACGATAGGCAAA at NC_003143.1:3555853-3555870, DNA-array expression analysis, DNAse footprinting, EMSA, PMID 18366809
- YPO_RS11870 (YPO2174), UDP-glucose dehydrogenase family protein: site TGTTTATAAATGGTTTTA at NC_003143.1:2446132-2446149, DNA-array expression analysis, DNAse footprinting, EMSA, PMID 18366809
- oppA (YPO2182), oligopeptide ABC transporter substrate-binding protein OppA: site GGGTTTTTTACCGTTTAT at NC_003143.1:2457109-2457126, DNA-array expression analysis, DNAse footprinting, EMSA, PMID 18366809
